2-heptanone
Mus musculus, Comparative Toxicogenomics Database, MeSH C011917

2-heptanone results in increased activity of protein:
- Or5g26 (PMID 15598656)
